MNXR135193: 1,4-(1,3;1,4)-beta-D-Glucan 4-glucanohydrolase

Reaction: D-cellobiose (MNXM726888) = H2O (WATER)
Not balanced or not checked.
Compounds:
- D-cellobiose (MNXM726888; chebi:17057), C12H22O11, charge 0, SMILES OC[C@H]1O[C@@H](O[C@H]2[C@H](O)[C@@H](O)C(O)O[C@@H]2CO)[C@H](O)[C@@H](O)[C@@H]1O
- H2O (WATER; mnx:WATER), H2O, charge 0, SMILES [H]O[H]
EC numbers: 3.2.1.4 (cellulase); 3.2.1.91 (cellulose 1,4-beta-cellobiosidase (non-reducing end))

The same reaction in each source database:
- ModelSEED rxn06271 (1,4-(1,3;1,4)-beta-D-Glucan 4-glucanohydrolase; 1,4-(1,3-1,4)-beta-D-Glucan 4-glucanohydrolase; R02886): H2O = CELB
